MNXR110660: R06935

Reaction: NADH (MNXM10) + H(+) (MNXM1) + 4-hydroxymethylsalicylic acid (MNXM6888) = 4-hydroxymethylsalicylaldehyde (MNXM6887) + NAD(+) (MNXM8) + H2O (WATER)
Mass and charge balanced.
Compounds:
- NADH (MNXM10; chebi:57945), C21H27N7O14P2, charge -2, SMILES NC(=O)C1=CN([C@@H]2O[C@H](COP(=O)([O-])OP(=O)([O-])OC[C@H]3O[C@@H](N4C=NC5=C4N=CN=C5N)[C@H](O)[C@@H]3O)[C@@H](O)[C@H]2O)C=CC1
- H(+) (MNXM1; mnx:PROTON), H, charge 1, SMILES [H+]
- 4-hydroxymethylsalicylic acid (MNXM6888; chebi:20415), C8H8O4, charge 0, SMILES O=C(O)C1=C(O)C=C(CO)C=C1
- 4-hydroxymethylsalicylaldehyde (MNXM6887; chebi:20414), C8H8O3, charge 0, SMILES O=CC1=CC=C(CO)C=C1O
- NAD(+) (MNXM8; chebi:57540), C21H26N7O14P2, charge -1, SMILES NC(=O)C1=CC=C[N+]([C@@H]2O[C@H](COP(=O)([O-])OP(=O)([O-])OC[C@H]3O[C@@H](N4C=NC5=C4N=CN=C5N)[C@H](O)[C@@H]3O)[C@@H](O)[C@H]2O)=C1
- H2O (WATER; mnx:WATER), H2O, charge 0, SMILES [H]O[H]
EC numbers: 1.2.1.-

The same reaction in each source database:
- KEGG R06935: 4-Hydroxymethylsalicylaldehyde + NAD+ + H2O <=> 4-Hydroxymethylsalicylate + NADH + H+
- ModelSEED rxn04744 (R06935): H2O + NAD + 4-Hydroxymethylsalicylaldehyde = NADH + 2 H+ + 4-Hydroxymethylsalicylate
